Pathway: L-methionine biosynthesis via de novo pathway
Organism: Psychrobacter arcticus (strain DSM 17307 / VKM B-2377 / 273-4)

Class: Amino-acid biosynthesis

Sub-pathway: O-succinyl-L-homoserine from L-homoserine
Step 1 of 1: Homoserine O-succinyltransferase, gene metXS (Psyc_0375), UniProt Q4FUR4, EC 2.3.1.46
  L-homoserine + succinyl-CoA = O-succinyl-L-homoserine + CoA [RHEA:22008]
  Location: Cytoplasm
  Evidence for the pathway: by sequence model
